Reaction catalysed:
- 15-cis-phytoene + 3 A = all-trans-neurosporene + 3 AH2
Rhea reactions: 15-cis-phytoene + 3 A = all-trans-neurosporene + 3 AH2 (RHEA:30599)
Cofactors recorded on its proteins: FAD (2)
Pathways recorded on its proteins:
- Carotenoid biosynthesis (2)

Swiss-Prot proteins (2 in 2 organisms):
- Cereibacter sphaeroides (strain ATCC 17023 / DSM 158 / JCM 6121 / CCUG 31486 / LMG 2827 / NBRC 12203 / NCIMB 8253 / ATH 2.4.1.) (Rhodobacter sphaeroides): crtI (P54980)
- Rhodobacter capsulatus (strain ATCC BAA-309 / NBRC 16581 / SB1003): crtI (P17054)

This is EC 1.3.99.28, phytoene desaturase (neurosporene-forming).
Other names: 3-step phytoene desaturase
Class: Oxidoreductases (EC 1.-.-.-) > Acting on the CH-CH group of donors (EC 1.3.-.-) > With other acceptors (EC 1.3.99.-)
Comments:
- This enzyme is involved in carotenoid biosynthesis and catalyzes up to three desaturation steps (cf. EC 1.3.99.29, EC 1.3.99.30, EC 1.3.99.31).
- The enzyme is activated by FAD.
- NAD(+), NADP(+) or ATP show no activating effect.
